Reaction: perosamine (MNXM1104399) [side 1] = perosamine (MNXM1104399) [side 2]
Mass and charge balanced. Transport between compartments.
Compounds:
- perosamine (MNXM1104399; chebi:32571), C6H13NO4, charge 0, SMILES C[C@@H](O)[C@@H](N)[C@H](O)[C@H](O)C=O

The same reaction in each source database:
- ModelSEED: D-perosamine [outside] = D-perosamine [inside]

Names: TRANS-RXNAVI-26433.ce.brachyexp.CPD-9386_CPD-9386

Source identifiers: ModelSEED rxn29437
MetaNetX MNXR178769
